MNXR103003: Phospholipase A2 (phosphatidylglycerol, n-C12:0) (periplasm)

Reaction: 1-dodecanoyl-sn-glycero-3-phospho-(1'-sn-glycerol) (MNXM147673) + H(+) (MNXM1) + dodecanoate (MNXM402) = dilauroyl phosphatidylglycerol (MNXM1771) + H2O (WATER)
Mass and charge balanced.

The same reaction in each source database:
- BiGG PLIPA2G120pp (Phospholipase A2 (phosphatidylglycerol, n-C12:0) (periplasm)): 1-Acyl-sn-glycero-3-phosphoglycerol (n-C12:0) + Dodecanoate (n-C12:0) + H+ = H2O H2O + Phosphatidylglycerol (didodecanoyl, n-C12:0)
- VMH PLIPA2G120: Water + Phosphatidylglycerol (didodecanoyl, n-C12:0) => h + laurate + 1-Acyl-sn-glycero-3-phosphoglycerol (n-C12:0)
